troponin C, skeletal muscle
KEGG ortholog K12042
Symbol: TNNC2

Pathways
  Calcium signaling pathway (map04020)
  Motor proteins (map04814)
  Cytoskeleton in muscle cells (map04820)

Diseases
  Congenital myopathy (H01810)

Functional classification
  KEGG Orthology (KO) > Brite Hierarchies > Protein families: signaling and cellular processes > Cytoskeleton proteins
  Cytoskeleton proteins > Eukaryotic cytoskeleton proteins > Actin filaments / Microfilaments > Actin-binding proteins > Troponins

Genes in model organisms
  Homo sapiens (human): TNNC2
  Mus musculus (house mouse): Tnnc2
  Rattus norvegicus (rat): Tnnc2
  Danio rerio (zebrafish): tnnc2.1, tnnc2.2

Cross-references
  GO: 0030173 0031014

References
  Li Y et al. Molecular characterization, expression profile and polymorphisms of the porcine TNNC2 gene. Hereditas 145:274-82 (2008) doi:10.1111/j.1601-5223.2008.02083.x
